A biochemical reaction

## Equation
S-Adenosyl-L-methionine + 2-Methyl-6-solanyl-1,4-benzoquinol <=> S-Adenosyl-L-homocysteine + Plastoquinol-9

## Compounds
  S-Adenosyl-L-methionine (C00019, C15H22N6O5S)
  S-Adenosyl-L-homocysteine (C00021, C14H20N6O5S)
  Plastoquinol-9 (C16695, C53H82O2)
  2-Methyl-6-solanyl-1,4-benzoquinol (C17570, C52H80O2)

## Substrate-product pairs
  S-Adenosyl-L-methionine / S-Adenosyl-L-homocysteine (RC00003)
  Plastoquinol-9 / 2-Methyl-6-solanyl-1,4-benzoquinol (RC01662)

## Pathways
  Ubiquinone and other terpenoid-quinone biosynthesis (map00130)
  Metabolic pathways (map01100)
  Biosynthesis of secondary metabolites (map01110)
  Biosynthesis of cofactors (map01240)

## Modules
  Plastoquinone biosynthesis, homogentisate + solanesyl-PP => plastoquinol (M00933)

This reaction is S-adenosyl-L-methionine:2-methyl-6-solanyl-1,4-benzoquinol C3-methyltransferase.
KEGG reaction R10709

## Enzymes
  2-methyl-6-phytyl-1,4-hydroquinone methyltransferase (EC 2.1.1.295)

## Orthologs
  MPBQ/MSBQ methyltransferase (VTE3, APG1, K12502): Arabidopsis APG1
  MPBQ/MSBQ methyltransferase (K18534)

## Cross-references
  RHEA: 38002
